Organism: Homo sapiens

Complexes listed under this subunit:
[this subunit] x3 [PDB; PDB:7x12, PDB:7x11, PDB:3wja, PDB:2aw5]

Subunit: ME1